Reaction catalysed:
- UDP-4-amino-4-deoxy-beta-L-arabinose + 2-oxoglutarate = UDP-beta-L-threo-pentopyranos-4-ulose + L-glutamate
Rhea reactions: UDP-4-amino-4-deoxy-beta-L-arabinose + 2-oxoglutarate = UDP-beta-L-threo-pentopyranos-4-ulose + L-glutamate (RHEA:24710)
Cofactors recorded on its proteins: pyridoxal 5'-phosphate (71)
Pathways recorded on its proteins:
- Nucleotide-sugar biosynthesis; UDP-4-deoxy-4-formamido-beta-L-arabinose biosynthesis; UDP-4-deoxy-4-formamido-beta-L-arabinose from UDP-alpha-D-glucuronate (71)
- Bacterial outer membrane biogenesis; lipopolysaccharide biosynthesis (71)

Swiss-Prot proteins (71 in 71 organisms):
- Aeromonas hydrophila subsp. hydrophila (strain ATCC 7966 / DSM 30187 / BCRC 13018 / CCUG 14551 / JCM 1027 / KCTC 2358 / NCIMB 9240 / NCTC 8049): arnB (A0KGY8)
- Aeromonas salmonicida (strain A449): arnB (A4SQW7)
- Edwardsiella ictaluri (strain 93-146): arnB (C5BDQ4)
- Enterobacter sp. (strain 638): arnB (A4WAM5)
- Erwinia tasmaniensis (strain DSM 17950 / CFBP 7177 / CIP 109463 / NCPPB 4357 / Et1/99): arnB (B2VBJ1)
- Escherichia coli (strain 55989 / EAEC): arnB (B7LAR8)
- Escherichia coli (strain ATCC 8739 / DSM 1576 / NBRC 3972 / NCIMB 8545 / WDCM 00012 / Crooks): arnB (B1IXT4)
- Escherichia coli (strain K12 / DH10B): arnB (B1X8W6)
- Escherichia coli (strain K12 / MC4100 / BW2952): arnB (C4ZU95)
- Escherichia coli (strain K12): arnB (P77690)
- Escherichia coli (strain SE11): arnB (B6I7J6)
- Escherichia coli (strain SMS-3-5 / SECEC): arnB (B1LLK7)
- Escherichia coli (strain UTI89 / UPEC): arnB (Q1R9G2)
- Escherichia coli O127:H6 (strain E2348/69 / EPEC): arnB (B7UFR5)
- Escherichia coli O139:H28 (strain E24377A / ETEC): arnB (A7ZP71)
- Escherichia coli O157:H7: arnB (Q7AC24)
- Escherichia coli O157:H7 (strain EC4115 / EHEC): arnB (B5YX44)
- Escherichia coli O17:K52:H18 (strain UMN026 / ExPEC): arnB (B7N5L8)
- Escherichia coli O1:K1 / APEC: arnB (A1ADA5)
- Escherichia coli O45:K1 (strain S88 / ExPEC): arnB (B7MG20)
- Escherichia coli O6:H1 (strain CFT073 / ATCC 700928 / UPEC): arnB (Q8FFM3)
- Escherichia coli O6:K15:H31 (strain 536 / UPEC): arnB (Q0TFI9)
- Escherichia coli O7:K1 (strain IAI39 / ExPEC): arnB (B7NNT2)
- Escherichia coli O8 (strain IAI1): arnB (B7M5T5)
- Escherichia coli O81 (strain ED1a): arnB (B7MXT4)
- Escherichia coli O9:H4 (strain HS): arnB (A8A2C0)
- Escherichia fergusonii (strain ATCC 35469 / DSM 13698 / CCUG 18766 / IAM 14443 / JCM 21226 / LMG 7866 / NBRC 102419 / NCTC 12128 / CDC 0568-73): arnB (B7LM78)
- Klebsiella pneumoniae subsp. pneumoniae (strain ATCC 700721 / MGH 78578): arnB (A6TFA0)
- Klebsiella variicola (strain 342) (Klebsiella pneumoniae): arnB (B5XTK7)
- Pectobacterium atrosepticum (strain SCRI 1043 / ATCC BAA-672) (Erwinia carotovora subsp. atroseptica): arnB (Q6D2E9)
- Pectobacterium carotovorum subsp. carotovorum (strain PC1): arnB (C6DAW7)
- Photorhabdus laumondii subsp. laumondii (strain DSM 15139 / CIP 105565 / TT01) (Photorhabdus luminescens subsp. laumondii): arnB (Q7N3Q5)
- Proteus mirabilis (strain HI4320): arnB (B4ETL5)
- Pseudomonas aeruginosa (strain ATCC 15692 / DSM 22644 / CIP 104116 / JCM 14847 / LMG 12228 / 1C / PRS 101 / PAO1): arnB (Q9HY65)
- Pseudomonas aeruginosa (strain LESB58): arnB (B7VBN4)
- Pseudomonas aeruginosa (strain UCBPP-PA14): arnB (Q02R23)
- Pseudomonas fluorescens (strain ATCC BAA-477 / NRRL B-23932 / Pf-5): arnB (Q4KC84)
- Pseudomonas fluorescens (strain Pf0-1): arnB (Q3KCC3)
- Pseudomonas paraeruginosa (strain DSM 24068 / PA7) (Pseudomonas aeruginosa (strain PA7)): arnB (A6V1P2)
- Pseudomonas syringae pv. syringae (strain B728a): arnB (Q4ZSZ4)
- Salmonella agona (strain SL483): arnB (B5EZH6)
- Salmonella choleraesuis (strain SC-B67): arnB (Q57M57)
- Salmonella dublin (strain CT_02021853): arnB (B5FNT7)
- Salmonella enteritidis PT4 (strain P125109): arnB (B5R270)
- Salmonella gallinarum (strain 287/91 / NCTC 13346): arnB (B5RCC2)
- Salmonella heidelberg (strain SL476): arnB (B4TBG4)
- Salmonella newport (strain SL254): arnB (B4SYW9)
- Salmonella paratyphi A (strain AKU_12601): arnB (B5BCP8)
- Salmonella paratyphi A (strain ATCC 9150 / SARB42): arnB (Q5PNA4)
- Salmonella paratyphi B (strain ATCC BAA-1250 / SPB7): arnB (A9N5B4)
- Salmonella paratyphi C (strain RKS4594): arnB (C0Q071)
- Salmonella schwarzengrund (strain CVM19633): arnB (B4TPI0)
- Salmonella typhi: arnB (Q8Z542)
- Salmonella typhimurium (strain LT2 / SGSC1412 / ATCC 700720): arnB (Q8ZNF3)
- Serratia proteamaculans (strain 568): arnB (A8GDR5)
- Shewanella sediminis (strain HAW-EB3): arnB (A8FRR4)
- Shigella boydii serotype 4 (strain Sb227): arnB (Q31YK4)
- Shigella flexneri: arnB (Q83QT9)
- Shigella flexneri serotype 5b (strain 8401): arnB (Q0T2N0)
- Shigella sonnei (strain Ss046): arnB (Q3YZV3)
- Sodalis glossinidius (strain morsitans): arnB (Q2NRV5)
- Yersinia enterocolitica serotype O:8 / biotype 1B (strain NCTC 13174 / 8081): arnB (A1JPP9)
- Yersinia pestis: arnB (Q93PE0)
- Yersinia pestis (strain Pestoides F): arnB (A4TIM2)
- Yersinia pestis bv. Antiqua (strain Angola): arnB (A9R095)
- Yersinia pestis bv. Antiqua (strain Antiqua): arnB (Q1C740)
- Yersinia pestis bv. Antiqua (strain Nepal516): arnB (Q1CIH5)
- Yersinia pseudotuberculosis serotype I (strain IP32953): arnB (Q7BF87)
- Yersinia pseudotuberculosis serotype IB (strain PB1/+): arnB (B2K5L5)
- Yersinia pseudotuberculosis serotype O:1b (strain IP 31758): arnB (A7FHH2)
- Yersinia pseudotuberculosis serotype O:3 (strain YPIII): arnB (B1JJ28)

This is EC 2.6.1.87, UDP-4-amino-4-deoxy-L-arabinose aminotransferase.
Other names: UDP-(beta-L-threo-pentapyranosyl-4''-ulose diphosphate) aminotransferase; UDP-4-amino-4-deoxy-L-arabinose aminomutase; UDP-4-amino-4-deoxy-L-arabinose--oxoglutarate aminotransferase; UDP-Ara4O aminotransferase; UDP-L-Ara4N transaminase
Class: Transferases (EC 2.-.-.-) > Transferring nitrogenous groups (EC 2.6.-.-) > Transaminases (EC 2.6.1.-)
Comments:
- Formerly EC 2.6.1.n1.
